Pregnane derivatives
====================

SwissLipids class SLM:000501254.
Parent class: Steroids and derivatives
ChEBI: CHEBI:131634
Subclasses: Pregnane esters; Pregnane sterols; Seco-pregnanes; Pregnane acids
Lipid structures in the class: 1